GDP-alpha-D-mannose biosynthesis in Nicotiana tabacum (Common tobacco)

Class: Nucleotide-sugar biosynthesis

Sub-pathway: alpha-D-mannose 1-phosphate from D-fructose 6-phosphate
Step 2 of 2: Phosphomannomutase, gene PMM, UniProt A0A1S4A695, EC 5.4.2.8
  alpha-D-mannose 1-phosphate = D-mannose 6-phosphate [RHEA:11140]
  Cofactors: Mg(2+)
  Location: Cytoplasm
  Function: Catalyzes the interconversion of mannose-6-phosphate to mannose-1-phosphate, the precursor for the synthesis of GDP-mannose (By similarity). GDP-mannose is an essential sugar nucleotide for the synthesis of D-mannose-containing cell wall polysaccharides (galactomannans and glucomannans), glycolipids, glycoproteins and the antioxidant L-ascorbate (Probable).
  Evidence for the pathway: curator inference
